Reaction: UDP-N-acetyl-D-galactosamine:N-acetyl-D-galactosaminyl-1,3-D-galactosyl-1,4-D-galactosyl-1,4-D-glucosylceramide alpha-N-acetylgalactosaminyltransferase
KEGG reaction R04182

## Equation
UDP-N-acetyl-D-galactosamine + Globoside <=> UDP + N-Acetyl-D-galactosaminyl-N-acetyl-D-galactosaminyl-1,3-D-galactosyl-1,4-D-galactosyl-1,4-D-glucosylceramide

## Compounds
- UDP (C00015, C9H14N2O12P2)
- UDP-N-acetyl-D-galactosamine (C00203, C17H27N3O17P2)
- Globoside (C03272, C45H79N2O23R)
- N-Acetyl-D-galactosaminyl-N-acetyl-D-galactosaminyl-1,3-D-galactosyl-1,4-D-galactosyl-1,4-D-glucosylceramide (C04925, C53H92N3O28R)

## Substrate-product pairs
- UDP / UDP-N-acetyl-D-galactosamine (RC00005)
- Globoside / N-Acetyl-D-galactosaminyl-N-acetyl-D-galactosaminyl-1,3-D-galactosyl-1,4-D-galactosyl-1,4-D-glucosylceramide (RC00049)

## Enzymes
- globoside alpha-N-acetylgalactosaminyltransferase (EC 2.4.1.88)

## Comment
- Same as: R05965

## Cross-references
- RHEA: 22167
